CPSF2 (cleavage and polyadenylation specific factor 2, 100kDa)
Signalling relations curated in SPIKE. Organism: Homo sapiens.

- Member of: CPSF (complex)
- Interacts with: SYMPK (IP) [PMID 18688255]; CSTF2 (IP) [PMID 18688255]; RNPS1 (Y2H) [PMID 17145710, 17353931]; WWOX [PMID 16055720]